iAPECO1_1312: Cofactor and Prosthetic Group Biosynthesis (part 2 of 2)
Organism: Escherichia coli APEC O1
228 reactions and 180 genes.

109. Oxygen Independent coproporphyrinogen-III oxidase (CPPPGO2), EC 1.3.98.3, 1.3.99.22
   2 S-Adenosyl-L-methionine + Coproporphyrinogen III => 2 CO2 + 2 5'-Deoxyadenosine + 2 L-Methionine + Protoporphyrinogen IX  (cytosol)
   Genes: APECO1_RS22090

110. Uroporphyrinogen methyltransferase (UPP3MT), EC 2.1.1.107
   2 S-Adenosyl-L-methionine + Uroporphyrinogen III => 2 S-Adenosyl-L-homocysteine + Dihydrosirohydrochlorin + H+  (cytosol)
   Genes: APECO1_RS21645 or APECO1_RS19325

111. Sirohydrochlorin dehydrogenase (NAD) (SHCHD2), EC 1.3.1.76
   Dihydrosirohydrochlorin + NAD+ => H+ + NADH + Sirohydrochlorin  (cytosol)
   Genes: APECO1_RS19325

112. Sirohydrochlorin cobaltochelatase (DSCLCOCH), EC 4.99.1.3
   Co2+ + Dihydrosirohydrochlorin => Cobalt-precorrin-2 + 2 H+  (cytosol)
   Genes: APECO1_RS19325

113. O-Phospho-4-hydroxy-L-threonine:2-oxoglutarate aminotransferase (OHPBAT), EC 2.6.1.52
   L-Glutamate + 2-Oxo-3-hydroxy-4-phosphobutanoate <=> 2-Oxoglutarate + O-Phospho-4-hydroxy-L-threonine  (cytosol)
   Genes: APECO1_RS04645

114. 2-succinyl-5-enolpyruvyl-6-hydroxy-3-cyclohexene-1-carboxylate synthase (SEPHCHCS), EC 2.2.1.9
   2-Oxoglutarate + H+ + Isochorismate => 2-succinyl-5-enolpyruvyl-6-hydroxy-3-cyclohexene-1-carboxylate + CO2  (cytosol)
   Genes: APECO1_RS12620

115. 2-succinyl-6-hydroxy-2,4-cyclohexadiene 1-carboxylate synthase (SHCHCS3), EC 4.2.99.20
   2-succinyl-5-enolpyruvyl-6-hydroxy-3-cyclohexene-1-carboxylate => 2-Succinyl-6-hydroxy-2,4-cyclohexadiene-1-carboxylate + Pyruvate  (cytosol)
   Genes: APECO1_RS12615

116. O-succinylbenzoate-CoA synthase (SUCBZS), EC 4.2.1.113
   2-Succinyl-6-hydroxy-2,4-cyclohexadiene-1-carboxylate => H2O + O-Succinylbenzoate  (cytosol)
   Genes: APECO1_RS12605

117. O-succinylbenzoate-CoA ligase (SUCBZL), EC 6.2.1.26
   ATP + CoA + O-Succinylbenzoate => AMP + Diphosphate + O-Succinylbenzoyl-CoA  (cytosol)
   Genes: APECO1_RS12600

118. 1,4-dihydroxy-2-napthoyl-CoA synthase (DHNCOAS)
   H+ + O-Succinylbenzoyl-CoA => 1,4-dihydroxy-2-napthoyl-CoA + H2O  (cytosol)
   Genes: APECO1_RS12610

119. 1,4-dihydroxy-2-napthoyl-CoA thioesterase (DHNCOAT)
   1,4-dihydroxy-2-napthoyl-CoA + H2O => CoA + 1,4-Dihydroxy-2-naphthoate + H+  (cytosol)
   Genes: APECO1_RS03545

120. Naphthoate synthase (NPHS), EC 4.1.3.36
   O-Succinylbenzoyl-CoA => CoA + 1,4-Dihydroxy-2-naphthoate  (cytosol)
   Genes: APECO1_RS12610

121. 4-Hydroxy-L-threonine synthase (4HTHRS), EC 4.2.3.1
   H2O + O-Phospho-4-hydroxy-L-threonine => 4-Hydroxy-L-threonine + Phosphate  (cytosol)
   Genes: APECO1_RS00020

122. 4-Hydroxy-L-threonine kinase (4HTHRK), EC 2.7.1
   4-Hydroxy-L-threonine + ATP => ADP + H+ + O-Phospho-4-hydroxy-L-threonine  (cytosol)
   Genes: APECO1_RS00015

123. 4-amino-2-methyl-5-phosphomethylpyrimidine synthetase (AMPMS2)
   5-amino-1-(5-phospho-D-ribosyl)imidazole + H2O + NAD+ => 4-Amino-2-methyl-5-phosphomethylpyrimidine + 2 Formate + 3 H+ + NADH  (cytosol)
   Genes: APECO1_RS22780

124. Phosphomethylpyrimidine kinase (PMPK), EC 2.7.4.7
   4-Amino-2-methyl-5-phosphomethylpyrimidine + ATP => 2-Methyl-4-amino-5-hydroxymethylpyrimidine diphosphate + ADP  (cytosol)
   Genes: APECO1_RS11775

125. 2-Methyl-4-amino-5-hydroxymethylpyrimidine diphosphatase (2MAHMP)
   2-Methyl-4-amino-5-hydroxymethylpyrimidine diphosphate + H2O => 4-Amino-2-methyl-5-phosphomethylpyrimidine + H+ + Phosphate  (cytosol)
   Genes: APECO1_RS02270 or APECO1_RS05725

126. Aspartate 1-decarboxylase (ASP1DC), EC 4.1.1.15, 4.1.1.11
   L-Aspartate + H+ => Beta-Alanine + CO2  (cytosol)
   Genes: APECO1_RS00715

127. Pantothenate synthase (PANTS), EC 6.3.2.1
   Beta-Alanine + ATP + (R)-Pantoate => AMP + H+ + (R)-Pantothenate + Diphosphate  (cytosol)
   Genes: APECO1_RS00725

128. Pantothenate kinase (PNTK), EC 2.7.1.33
   ATP + (R)-Pantothenate => D-4'-Phosphopantothenate + ADP + H+  (cytosol)
   Genes: APECO1_RS22680

129. Phosphopantothenate-cysteine ligase (PPNCL2), EC 6.3.2.5
   D-4'-Phosphopantothenate + CTP + L-Cysteine => N-((R)-4-Phosphopantothenoyl)-L-cysteine + CMP + H+ + Diphosphate  (cytosol)
   Genes: APECO1_RS20790

130. Phosphopantothenoylcysteine decarboxylase (PPCDC), EC 4.1.1.36
   N-((R)-4-Phosphopantothenoyl)-L-cysteine + H+ => CO2 + Pantetheine 4'-phosphate  (cytosol)
   Genes: APECO1_RS20790

131. Pantetheine-phosphate adenylyltransferase (PTPATi), EC 2.7.7.3
   ATP + H+ + Pantetheine 4'-phosphate => Dephospho-CoA + Diphosphate  (cytosol)
   Genes: coaD

132. Dephospho-CoA kinase (DPCOAK), EC 2.7.1.24
   ATP + Dephospho-CoA => ADP + CoA + H+  (cytosol)
   Genes: APECO1_RS00550

133. Triphosphoribosyl-dephospho-CoA synthase (TPRDCOAS), EC 2.4.2.52
   ATP + Dephospho-CoA => 2'-(5''-triphosphoribosyl)-3'-dephospho-CoA + Adenine  (cytosol)
   Genes: citG

134. L-aspartate oxidase (ASPO3)
   L-Aspartate + Ubiquinone-8 => H+ + Iminoaspartate + Ubiquinol-8  (cytosol)
   Genes: APECO1_RS14555

135. Quinolinate synthase (QULNS), EC 2.5.1.72
   Dihydroxyacetone phosphate + Iminoaspartate => 2 H2O + Phosphate + Quinolinate  (cytosol)
   Genes: APECO1_RS03615

136. Nicotinate-nucleotide diphosphorylase (carboxylating) (NNDPR), EC 2.4.2.19
   2 H+ + 5-Phospho-alpha-D-ribose 1-diphosphate + Quinolinate => CO2 + Nicotinate D-ribonucleotide + Diphosphate  (cytosol)
   Genes: APECO1_RS00580

137. Nicotinate-nucleotide dimethylbenzimidazole phosphoribosyltransferase (NNDMBRT), EC 2.4.2.21
   5,6-Dimethylbenzimidazole + Nicotinate D-ribonucleotide => N1-(5-Phospho-alpha-D-ribosyl)-5,6-dimethylbenzimidazole + H+ + Nicotinate  (cytosol)
   Genes: APECO1_RS10950

138. Alpha-ribazole 5-phosphate phosphatase (RZ5PP), EC 3.1.3.73
   N1-(5-Phospho-alpha-D-ribosyl)-5,6-dimethylbenzimidazole + H2O => Phosphate + N1-(alpha-D-ribosyl)-5,6-dimethylbenzimidazole  (cytosol)
   Genes: APECO1_RS03100

139. Adenosylcobalamin 5'-phosphate synthase (ADOCBLS), EC 2.7.8.26
   Adenosine-GDP-cobinamide + N1-(alpha-D-ribosyl)-5,6-dimethylbenzimidazole => Adenosylcobalamin + GMP + H+  (cytosol)
   Genes: cobS

140. Cob(I)alamin adenosyltransferase (CBLAT), EC 2.5.1.17
   ATP + Cob(I)alamin + H+ <=> Adenosylcobalamin + Inorganic triphosphate  (cytosol)
   Genes: APECO1_RS07020

141. Cobinamide adenyltransferase (CBIAT), EC 2.5.1.17
   ATP + Cobinamide + H+ <=> Adenosyl cobinamide + Inorganic triphosphate  (cytosol)
   Genes: APECO1_RS07020

142. Adenosyl cobinamide kinase (ADOCBIK), EC 2.7.1.156
   Adenosyl cobinamide + ATP => Adenosyl cobinamide phosphate + ADP + H+  (cytosol)
   Genes: APECO1_RS10960

143. Adenosyl cobinamide phosphate guanyltransferase (ACBIPGT), EC 2.7.7.62
   Adenosyl cobinamide phosphate + GTP + H+ => Adenosine-GDP-cobinamide + Diphosphate  (cytosol)
   Genes: APECO1_RS10960

144. Adenosylcobalamin phosphate synthase (ADOCBLPS)
   N1-(5-Phospho-alpha-D-ribosyl)-5,6-dimethylbenzimidazole + Adenosine-GDP-cobinamide => Adenosylcobalamin-phosphate + GMP + H+  (cytosol)
   Genes: cobS

145. Adenosylcobalamin phosphate phosphatase (ADOCBLPP)
   Adenosylcobalamin-phosphate [cytosol] + H2O [periplasm] => Adenosylcobalamin [cytosol] + Phosphate [periplasm]
   Genes: APECO1_RS03100

146. Nicotinic acid mononucleotide pyrophosphorylase (NAMNPP), EC 6.3.4.21
   ATP + H2O + Nicotinate + 5-Phospho-alpha-D-ribose 1-diphosphate => ADP + Nicotinate D-ribonucleotide + Phosphate + Diphosphate  (cytosol)
   Genes: APECO1_RS04770

147. L-aspartate oxidase (ASPO4)
   L-Aspartate + Menaquinone 8 => H+ + Iminoaspartate + Menaquinol 8  (cytosol)
   Genes: APECO1_RS14555

148. L-aspartate oxidase (ASPO5), EC 1.5.99
   L-Aspartate + Fumarate => H+ + Iminoaspartate + Succinate  (cytosol)
   Genes: APECO1_RS14555

149. L-aspartate oxidase (ASPO6), EC 1.4.3.16
   L-Aspartate + O2 => Hydrogen peroxide + H+ + Iminoaspartate  (cytosol)
   Genes: APECO1_RS14555

150. Chorismate pyruvate lyase (CHRPL), EC 4.1.3.40
   Chorismate => 4-Hydroxybenzoate + Pyruvate  (cytosol)
   Genes: APECO1_RS23055

151. 2,3-dihydroxybenzoylserine hydrolase (DHBSH)
   2,3-dihydroxybenzoylserine + H2O => 2,3-Dihydroxybenzoate + L-Serine  (cytosol)

152. 2,3-dihydroxybenzoate adenylate synthase (DHBS), EC 2.7.7.58
   2,3-Dihydroxybenzoate + ATP + H+ => (2,3-Dihydroxybenzoyl)adenylate + Diphosphate  (cytosol)
   Genes: entE

153. Enterochelin synthase (ENTCS)
   3 (2,3-Dihydroxybenzoyl)adenylate + 3 L-seryl-AMP => 6 AMP + Enterochelin + 9 H+  (cytosol)
   Genes: APECO1_RS02820

154. 2,3-dihydro-2,3-dihydroxybenzoate dehydrogenase (DHBD), EC 1.3.1.28
   2,3-Dihydro-2,3-dihydroxybenzoate + NAD+ <=> 2,3-Dihydroxybenzoate + H+ + NADH  (cytosol)
   Genes: APECO1_RS02900

155. (L-seryl)adenylate synthase (SERASr)
   ATP + H+ + L-Serine <=> Diphosphate + L-seryl-AMP  (cytosol)
   Genes: entF

156. 3,4-Dihydroxy-2-butanone-4-phosphate synthase (DB4PS), EC 4.1.99.12
   D-Ribulose 5-phosphate => 3,4-dihydroxy-2-butanone 4-phosphate + Formate + H+  (cytosol)
   Genes: APECO1_RS17735

157. Riboflavin synthase (RBFSa), EC 2.5.1.9, 2.5.1.78
   4-(1-D-Ribitylamino)-5-aminouracil + 3,4-dihydroxy-2-butanone 4-phosphate => 6,7-Dimethyl-8-(1-D-ribityl)lumazine + 2 H2O + Phosphate  (cytosol)
   Genes: APECO1_RS08920

158. Riboflavin synthase (RBFSb), EC 2.5.1.9
   2 6,7-Dimethyl-8-(1-D-ribityl)lumazine => 4-(1-D-Ribitylamino)-5-aminouracil + Riboflavin  (cytosol)
   Genes: APECO1_RS02110

159. Flavin reductase (NAD) (FLVRx), EC 1.5.1.41, 1.5.1.36
   H+ + NADH + Riboflavin => NAD+ + Reduced riboflavin  (cytosol)
   Genes: APECO1_RS21970

160. Flavin reductase (FLVR), EC 1.5.1.41, 1.5.1.30
   H+ + NADPH + Riboflavin => NADP+ + Reduced riboflavin  (cytosol)
   Genes: APECO1_RS21970 or (APECO1_RS15675 and APECO1_RS15680)

161. Riboflavin kinase (RBFK), EC 2.7.1.26
   ATP + Riboflavin => ADP + FMN + H+  (cytosol)
   Genes: APECO1_RS00125

162. FMN adenylyltransferase (FMNAT), EC 2.7.7.2
   ATP + FMN + H+ => FAD + Diphosphate  (cytosol)
   Genes: APECO1_RS00125

163. FMN reductase (FMNRx), EC 1.5.1.41, 1.5.1.42, 1.5.1.36, 1.5.1.39, 1.5.1.-
   FMN + H+ + NADH => Reduced FMN + NAD+  (cytosol)
   Genes: APECO1_RS04800 or APECO1_RS21970

164. FMN reductase (FMNRx2), EC 1.5.1.38, 1.5.1.39, 1.5.1.-
   FMN + H+ + NADPH => Reduced FMN + NADP+  (cytosol)
   Genes: APECO1_RS21970 or APECO1_RS04800 or (APECO1_RS15675 and APECO1_RS15680)

165. 1-Deoxy-D-xylulose kinase (DXYLK), EC 2.7.1
   ATP + 1-deoxy-D-xylulose => ADP + 1-deoxy-D-xylulose 5-phosphate + H+  (cytosol)
   Genes: APECO1_RS20435

166. Erythrose 4-phosphate dehydrogenase (E4PD), EC 1.2.1.72
   D-Erythrose 4-phosphate + H2O + NAD+ <=> 4-Phospho-D-erythronate + 2 H+ + NADH  (cytosol)
   Genes: APECO1_RS16570 or APECO1_RS09530

167. Erythronate 4-phosphate (4per) dehydrogenase (PERD), EC 1.1.1.290
   4-Phospho-D-erythronate + NAD+ <=> H+ + NADH + 2-Oxo-3-hydroxy-4-phosphobutanoate  (cytosol)
   Genes: APECO1_RS12885

168. Cyclic pyranopterin monophosphate synthase (CPMPS), EC 4.1.99.18
   GTP + H2O => Cyclic pyranopterin monophosphate + Diphosphate  (cytosol)
   Genes: moaA and APECO1_RS03795

169. FAD reductase (FADRx), EC 1.5.1.37, 1.5.1.36, 1.5.1.45
   FAD + H+ + NADH => FADH2 + NAD+  (cytosol)
   Genes: APECO1_RS21970

170. FAD reductase (FADRx2), EC 1.5.1.45, 1.5.1.30
   FAD + H+ + NADPH => FADH2 + NADP+  (cytosol)
   Genes: APECO1_RS15675 and APECO1_RS15680

171. GDP diphosphokinase (GDPDPK), EC 2.7.6.5
   ATP + GDP => AMP + H+ + Guanosine 3',5'-bis(diphosphate)  (cytosol)
   Genes: APECO1_RS15795 or APECO1_RS20845

172. Guanosine-3',5'-bis(diphosphate) 3'-diphosphatase (PPGPPDP), EC 3.1.7.2
   H2O + Guanosine 3',5'-bis(diphosphate) => GDP + Diphosphate  (cytosol)
   Genes: APECO1_RS20845

173. Hydroxyethylthiazole kinase (HETZK), EC 2.7.1.50
   4-Methyl-5-(2-hydroxyethyl)-thiazole + ATP => 4-Methyl-5-(2-phosphoethyl)-thiazole + ADP + H+  (cytosol)
   Genes: APECO1_RS11780

174. Isochorismate synthase (ICHORS_copy1), EC 5.4.4.2
   Chorismate <=> Isochorismate  (cytosol)
   Genes: APECO1_RS12625

175. Isochorismatase (ICHORT), EC 3.3.2.1
   H2O + Isochorismate => 2,3-Dihydro-2,3-dihydroxybenzoate + Pyruvate  (cytosol)
   Genes: APECO1_RS02895

176. GTP diphosphokinase (GTPDPK), EC 2.7.6.5
   ATP + GTP => AMP + Guanosine 3'-diphosphate 5'-triphosphate + H+  (cytosol)
   Genes: APECO1_RS15795

177. Guanosine 3'-diphosphate 5'-triphosphate 3'-diphosphatase (GDPTPDP), EC 3.1.7.2
   Guanosine 3'-diphosphate 5'-triphosphate + H2O => GTP + Diphosphate  (cytosol)
   Genes: APECO1_RS20845

178. Guanosine-5'-triphosphate,3'-diphosphate diphosphatase (GTPDPDP), EC 3.6.1.40, 3.6.1.11
   Guanosine 3'-diphosphate 5'-triphosphate + H2O => H+ + Phosphate + Guanosine 3',5'-bis(diphosphate)  (cytosol)
   Genes: APECO1_RS21515

179. Isochorismate synthase (ICHORS_copy2), EC 5.4.4.2
   Chorismate => Isochorismate  (cytosol)
   Genes: APECO1_RS02885

180. Hydroxymethylpyrimidine kinase (ATP) (HMPK1), EC 2.7.1.49
   4-Amino-5-hydroxymethyl-2-methylpyrimidine + ATP => 4-Amino-2-methyl-5-phosphomethylpyrimidine + ADP + H+  (cytosol)
   Genes: APECO1_RS11775 or pdxK

181. Lipoate-ATP adenylate transferase (LIPATPT), EC 6.3.1.20, 2.7.7.63
   ATP + Lipoate => Lipoyl-AMP + Diphosphate  (cytosol)
   Genes: lplA

182. Lipoyl-adenylate protein ligase (LIPAMPL)
   Lipoyl-AMP => AMP + Lipoate (protein bound)  (cytosol)
   Genes: lplA

183. Lipoyl(octanoyl) transferase (LIPOCT)
   H+ + Octanoyl-ACP (n-C8:0ACP) => Acyl carrier protein + Octanoate (protein bound)  (cytosol)
   Genes: APECO1_RS03060

184. Malonyl-CoA methyltransferase (MALCOAMT)
   S-Adenosyl-L-methionine + Malonyl CoA => S-Adenosyl-L-homocysteine + Malonyl-CoA methyl ester  (cytosol)
   Genes: APECO1_RS03760

185. 3-Oxo-glutaryl-[ACP] methyl ester synthase (OGMEACPS)
   H+ + Malonyl-[acyl-carrier protein] + Malonyl-CoA methyl ester => CO2 + CoA + 3-Oxo-glutaryl-[acyl-carrier protein] methyl ester  (cytosol)
   Genes: APECO1_RS05505

186. 3-Oxo-glutaryl-[ACP] methyl ester reductase (OGMEACPR)
   H+ + NADPH + 3-Oxo-glutaryl-[acyl-carrier protein] methyl ester => 3-Hydroxyglutaryl-[acyl-carrier protein] methyl ester + NADP+  (cytosol)
   Genes: fabG

187. 3-Oxo-glutaryl-[ACP] methyl ester dehydratase (OGMEACPD), EC 4.2.1.59
   3-Hydroxyglutaryl-[acyl-carrier protein] methyl ester => Enoylglutaryl-[acyl-carrier protein] methyl ester + H2O  (cytosol)
   Genes: APECO1_RS00950

188. Enoylglutaryl-[ACP] methyl ester reductase (EGMEACPR), EC 1.3.1.10
   Enoylglutaryl-[acyl-carrier protein] methyl ester + H+ + NADPH => Glutaryl-[acyl-carrier protein] methyl ester + NADP+  (cytosol)
   Genes: APECO1_RS07150

189. 3-Oxo-pimeloyl-[ACP] methyl ester synthase (OPMEACPS)
   Glutaryl-[acyl-carrier protein] methyl ester + H+ + Malonyl-[acyl-carrier protein] => Acyl carrier protein + CO2 + 3-Oxo-pimeloyl-[acyl-carrier protein] methyl ester  (cytosol)
   Genes: APECO1_RS12900

190. 3-Oxo-pimeloyl-[ACP] methyl ester reductase (OPMEACPR)
   H+ + NADPH + 3-Oxo-pimeloyl-[acyl-carrier protein] methyl ester => 3-Hydroxypimeloyl-[acyl-carrier protein] methyl ester + NADP+  (cytosol)
   Genes: fabG

191. 3-Oxo-pimeloyl-[ACP] methyl ester dehydratase (OPMEACPD), EC 4.2.1.59
   3-Hydroxypimeloyl-[acyl-carrier protein] methyl ester => Enoylpimeloyl-[acyl-carrier protein] methyl ester + H2O  (cytosol)
   Genes: APECO1_RS00950

192. Enoylpimeloyl-[ACP] methyl ester reductase (EPMEACPR), EC 1.3.1.10
   Enoylpimeloyl-[acyl-carrier protein] methyl ester + H+ + NADPH => NADP+ + Pimeloyl-[acyl-carrier protein] methyl ester  (cytosol)
   Genes: APECO1_RS07150

193. Pimeloyl-[ACP] methyl ester esterase (PMEACPE), EC 3.1.1.85
   H2O + Pimeloyl-[acyl-carrier protein] methyl ester => Methanol + Pimeloyl-[acyl-carrier protein]  (cytosol)
   Genes: APECO1_RS19520

194. NAD nucleosidase (NADN), EC 3.5.1.-, 3.2.2.5, 3.2.2.6
   H2O + NAD+ => ADPribose + H+ + Nicotinamide  (cytosol)

195. Nicotinamidase (NNAM), EC 3.5.1.19
   H2O + Nicotinamide => Nicotinate + Ammonium  (cytosol)
   Genes: APECO1_RS09475

196. NADP phosphatase (NADPPPS), EC 3.1.3.2, 3.1.3.-, 3.1.3.1
   H2O + NADP+ => NAD+ + Phosphate  (cytosol)

197. 3-methyl-2-oxobutanoate hydroxymethyltransferase (MOHMT), EC 2.1.2.11
   3-Methyl-2-oxobutanoate + H2O + 5,10-Methylenetetrahydrofolate => 2-Dehydropantoate + 5,6,7,8-Tetrahydrofolate  (cytosol)
   Genes: APECO1_RS00730

198. 2-dehydropantoate 2-reductase (DPR), EC 1.1.1.169
   2-Dehydropantoate + H+ + NADPH => NADP+ + (R)-Pantoate  (cytosol)
   Genes: APECO1_RS02160 or APECO1_RS21500

199. NAD diphosphatase (NADDP), EC 3.6.1.22, 3.6.1.9
   H2O + NAD+ => AMP + 2 H+ + NMN  (cytosol)
   Genes: nudC or ligA

200. Nicotinamide-nucleotide amidase (NMNDA), EC 3.5.1.42
   H2O + NMN => Ammonium + Nicotinate D-ribonucleotide  (cytosol)

201. NMN nucleosidase (NMNN), EC 3.2.2.14
   H2O + NMN => H+ + Nicotinamide + Alpha-D-Ribose 5-phosphate  (cytosol)

202. Nicotinamide-nucleotide adenylyltransferase (NMNAT), EC 2.7.7.18, 2.7.7.1
   ATP + H+ + NMN => NAD+ + Diphosphate  (cytosol)
   Genes: APECO1_RS25595 or APECO1_RS03105

203. NAD kinase (NADK), EC 2.7.1.23
   ATP + NAD+ => ADP + H+ + NADP+  (cytosol)
   Genes: APECO1_RS14800

204. NAD synthase (nh3) (NADS1), EC 6.3.5.1, 6.3.1.5
   ATP + Deamino-NAD+ + Ammonium => AMP + H+ + NAD+ + Diphosphate  (cytosol)
   Genes: APECO1_RS09325

205. Glutathione hydralase (periplasmic) (GTHRDHpp), EC 3.4.19.13
   Reduced glutathione + H2O => Cys Gly + L-Glutamate  (periplasm)
   Genes: APECO1_RS19725

206. GTP cyclohydrolase I (GTPCI), EC 3.5.4.16
   GTP + H2O => 2-Amino-4-hydroxy-6-(erythro-1,2,3-trihydroxypropyl)dihydropteridine triphosphate + Formate + H+  (cytosol)
   Genes: APECO1_RS12040

207. Dihydroneopterin triphosphate 2'-epimerase (DHPTPE), EC 5.1.99.
   2-Amino-4-hydroxy-6-(erythro-1,2,3-trihydroxypropyl)dihydropteridine triphosphate <=> Dihydromonapterin-triphosphate  (cytosol)
   Genes: folX

208. Dihydroneopterin triphosphate pyrophosphatase (DNTPPA), EC 3.6.1.67
   2-Amino-4-hydroxy-6-(erythro-1,2,3-trihydroxypropyl)dihydropteridine triphosphate + H2O => Dihydroneopterin monophosphate + H+ + Diphosphate  (cytosol)
   Genes: APECO1_RS00535 or APECO1_RS09990

209. Dihydroneopterin monophosphate dephosphorylase (DNMPPA), EC 3.6.1.-
   Dihydroneopterin monophosphate + H2O => Dihydroneopterin + Phosphate  (cytosol)

210. Dihydroneopterin epimerase (DHNPTE)
   Dihydroneopterin <=> Dihydromonapterin  (cytosol)
   Genes: APECO1_RS17800

211. Dihydromonapterin reductase (DHMPTR)
   Dihydromonapterin + H+ + NADPH => NADP+ + Tetrahydromonapterin  (cytosol)
   Genes: APECO1_RS08625

212. Dihydroneopterin aldolase reversible (DHNPA2r), EC 4.1.2.25
   Dihydroneopterin <=> 6-hydroxymethyl dihydropterin + Glycolaldehyde  (cytosol)
   Genes: APECO1_RS17800

213. 6-hydroxymethyl-dihydropterin pyrophosphokinase (HPPK2), EC 2.7.6.3
   6-hydroxymethyl dihydropterin + ATP => 6-hydroxymethyl-dihydropterin pyrophosphate + AMP + H+  (cytosol)
   Genes: APECO1_RS00770

214. 6-carboxy-5,6,7,8-tetrahydropterin synthase (CPH4S), EC 4.1.2.50
   2-Amino-4-hydroxy-6-(erythro-1,2,3-trihydroxypropyl)dihydropteridine triphosphate + H2O => Acetaldehyde + 6-carboxy-5,6,7,8-tetrahydropterin + H+ + Inorganic triphosphate  (cytosol)
   Genes: APECO1_RS15685

215. 7-deaza-7-carboxyguanine synthase (CDGS), EC 4.3.99.3
   6-carboxy-5,6,7,8-tetrahydropterin + H+ => 7-deaza-7-carboxyguanine + Ammonium  (cytosol)

216. 7-cyano-7-carbaguanine synthase (CCGS), EC 6.3.4.20
   ATP + 7-deaza-7-carboxyguanine + Ammonium => ADP + H2O + H+ + Phosphate + 7-cyano-7-carbaguanine  (cytosol)
   Genes: APECO1_RS02260

217. 7-cyano-7-deazaguanine reductase (CDGR), EC 1.7.1.13
   3 H+ + 2 NADPH + 7-cyano-7-carbaguanine => 2 NADP+ + 7-aminomethyl-7-deazaguanine  (cytosol)
   Genes: APECO1_RS15850

218. GTP cyclohydrolase II (25drapp) (GTPCII2), EC 3.5.4.25
   GTP + 3 H2O => 2,5-Diamino-6-(ribosylamino)-4-(3H)-pyrimidinone 5'-phosphate + Formate + 2 H+ + Diphosphate  (cytosol)
   Genes: APECO1_RS07085

219. Diaminohydroxyphosphoribosylaminopryrimidine deaminase (25drapp) (DHPPDA2), EC 3.5.4.26
   2,5-Diamino-6-(ribosylamino)-4-(3H)-pyrimidinone 5'-phosphate + H2O + H+ => 5-Amino-6-(5'-phosphoribosylamino)uracil + Ammonium  (cytosol)
   Genes: APECO1_RS02105

220. 5-amino-6-(5-phosphoribosylamino)uracil reductase (APRAUR), EC 1.1.1.193
   5-Amino-6-(5'-phosphoribosylamino)uracil + H+ + NADPH => 5-Amino-6-(5'-phosphoribitylamino)uracil + NADP+  (cytosol)
   Genes: APECO1_RS02105

221. Pyrimidine phosphatase (PMDPHT), EC 3.1.3.104, 3.1.3.-
   5-Amino-6-(5'-phosphoribitylamino)uracil + H2O => 4-(1-D-Ribitylamino)-5-aminouracil + Phosphate  (cytosol)

222. Octanoate non-lipoylated apo domain ligase (OCTNLL)
   ATP + H+ + Octanoate (n-C8:0) => AMP + Octanoate (protein bound) + Diphosphate  (cytosol)
   Genes: lplA

223. Thiamine kinase (TMK), EC 2.7.1.89
   ATP + Thiamin => ADP + H+ + Thiamin monophosphate  (cytosol)
   Genes: APECO1_RS05580

224. Tyrosine lyase (TYRL), EC 4.1.99.19
   S-Adenosyl-L-methionine + NADPH + L-Tyrosine => P-Cresol + 5'-Deoxyadenosine + Dehydroglycine + H+ + L-Methionine + NADP+  (cytosol)
   Genes: APECO1_RS22760

225. Nmn hydrolysis (NMNR), EC 3.1.3.5, 3.1.3.-
   H2O + NMN => Phosphate + N Ribosylnicotinamide  (extracellular space)
   Genes: APECO1_RS15685

226. Ribosylnicotinamide kinase (RNMK), EC 2.7.1.22
   ATP + N Ribosylnicotinamide => ADP + H+ + NMN  (cytosol)
   Genes: APECO1_RS25595

227. Biotin sulfoxide reductase (BSORx)
   D-biotin d-sulfoxide + H+ + NADH => Biotin + H2O + NAD+  (cytosol)
   Genes: APECO1_RS20370

228. Biotin sulfoxide reductase (BSORy), EC 1.-.-.-
   D-biotin d-sulfoxide + H+ + NADPH => Biotin + H2O + NADP+  (cytosol)
   Genes: APECO1_RS20370